# Human insulin, intermediate-acting
KEGG drug group DG01799

[Class]
- Antidiabetic agent
- DG01636  Insulin and analog
- DG01802  Human insulin

[Members]
- D04541  Insulin human, isophane (USP)
- D04547  Insulin, isophane (USP); Isophane insulin human (genetical recombination) injectable aqueous suspension (JP17); Isophane insulin (aqueous suspension) (JAN)
